Relations of Homo sapiens VTI1B in Comparative Toxicogenomics Database, through Pathway Commons
Pathway Commons computed the links between genes from records about chemicals. Many just mean that two genes share a chemical or a treatment in the cited papers.

VTI1B has its expression controlled by NOG [PMID 27188386].
VTI1B is affected by 4,4'-sulfonyldiphenol [PMID 34186270]; Bisphenol B [PMID 34186270]; FR900359 [PMID 37730182]; Lactic Acid [PMID 30851411]; Resveratrol [PMID 23557933]; Vitamin E [PMID 19244175]; aristolochic acid A [PMID 33212167]; bisphenol F [PMID 34186270]; copper(II) sulfate [PMID 19549813]; coumarin [PMID 35688186]; crocidolite asbestos [PMID 29523930]; cyclosporin A [PMID 20106945]; dicrotophos [PMID 28302478]; dorsomorphin [PMID 27188386]; doxorubicin [PMID 29803840]; heroin [PMID 16710320]; ivermectin [PMID 32959892]; methylmercury chloride [PMID 28001369]; temozolomide [PMID 31758290]; valproic acid [PMID 23179753, 26272509, 27188386].